MNXR170523: L-tyrosine carboxy-lyase (oxidative-deaminating)

Reaction: CO2 + (4-hydroxyphenyl)acetaldehyde + NH4(+) + H2O2 = H(+) + O2 + L-tyrosine + H2O
Mass and charge balanced.
Compounds:
- CO2 (MNXM13; chebi:16526), CO2, charge 0, SMILES O=C=O
- (4-hydroxyphenyl)acetaldehyde (MNXM479; chebi:15621), C8H8O2, charge 0, SMILES O=CCC1=CC=C(O)C=C1
- NH4(+) (MNXM729302; chebi:28938), H4N, charge 1, SMILES [H][N+]([H])([H])[H]
- H2O2 (MNXM732620; chebi:16240), H2O2, charge 0, SMILES [H]OO[H]
- H(+) (MNXM1; mnx:PROTON), H, charge 1, SMILES [H+]
- O2 (MNXM735438; chebi:15379), O2, charge 0, SMILES O=O
- L-tyrosine (MNXM76; chebi:58315), C9H11NO3, charge 0, SMILES [NH3+][C@@H](CC1=CC=C(O)C=C1)C(=O)[O-]
- H2O (WATER; mnx:WATER), H2O, charge 0, SMILES [H]O[H]
EC numbers: 4.1.1.108 (4-hydroxyphenylacetaldehyde synthase)

The same reaction in each source database:
- KEGG R11917 (L-tyrosine carboxy-lyase (oxidative-deaminating)): L-Tyrosine + Oxygen + H2O <=> 4-Hydroxyphenylacetaldehyde + CO2 + Ammonia + Hydrogen peroxide
- MetaCyc RXN-19274: L-tyrosine + dioxygen + H2O => (4-hydroxyphenyl)acetaldehyde + CO2 + ammonia + hydrogen peroxide
- Rhea 55528: L-tyrosine + O2 + H2O + H(+) = (4-hydroxyphenyl)acetaldehyde + H2O2 + NH4(+) + CO2
- ModelSEED rxn47087: H2O + O2 + H+ + L-Tyrosine = CO2 + NH3 + H2O2 + 4-Hydroxyphenylacetaldehyde
